CAS5 regulon (part 3 of 4)
Candida albicans SC5314, YEASTRACT+

Systematic name: C4_01190W_A
Product: Cas5p
Targets: 5324 genes: 592 with DNA binding evidence, 5324 with expression evidence, 592 with both
Sign: positive means that the factor raises the gene's expression

C4_01310W_A, C4_01420W_A, C4_01430C_A, C4_01460C_A, C4_01470W_A, C4_01510W_A, C4_01560C_A, C4_01650C_A, C4_01660W_A, TAP42, C4_01710C_A, C4_01730C_A, C4_01760W_A, C4_01780C_A, ATG11, C4_01800W_A, C4_01820C_A, C4_01830C_A, C4_01840C_A, C4_01860C_A, C4_01910W_A, C4_01930C_A, C4_01950W_A, C4_01960C_A, C4_01970W_A,
C4_01990W_A, C4_02040W_A, C4_02080W_A, C4_02090C_A, GPI14, C4_02110W_A, C4_02160C_A, C4_02170C_A, C4_02200C_A, C4_02340W_A, C4_02400C_A, C4_02420C_A, C4_02430W_A, C4_02450W_A, C4_02460W_A, PRE7, C4_02510W_A, C4_02520C_A, C4_02570C_A, C4_02580W_A, SLX4, CAC1, C4_02620C_A, C4_02670W_A, C4_02680C_A,
C4_02690W_A, C4_02700W_A, C4_02720C_A, C4_02770C_A, C4_02780W_A, C4_02850W_A, C4_02860W_A, C4_02880C_A, C4_02920W_A, C4_02930W_A, C4_02950C_A, C4_03000C_A, MGM1, C4_03040W_A, C4_03050C_A, C4_03080W_A, C4_03090W_A, DNF3, C4_03130W_A, C4_03140C_A, C4_03150W_A, C4_03170W_A, C4_03190W_A, C4_03200C_A, C4_03290W_A,
C4_03300C_A, C4_03310C_A, C4_03320W_A, CPD2, AIF1, C4_03370C_A, C4_03400W_A, C4_03410W_A, C4_03460C_A, C4_03560W_A, C4_03580W_A, C4_03600C_A, C4_03680C_A, C4_03690C_A, C4_03700W_A, C4_03740W_A, C4_03750C_A, C4_03760W_A, C4_03770W_A, C4_03780C_A, C4_03810W_A, C4_03850W_A, C4_03860C_A, C4_03870C_A, C4_03880W_A,
C4_03920W_A, C4_03930C_A, C4_03950C_A, C4_03960W_A, C4_03990C_A, C4_04010W_A, C4_04090C_A, C4_04120C_A, C4_04130W_A, C4_04140W_A, C4_04160W_A, C4_04180C_A, C4_04190C_A, C4_04200C_A, C4_04240C_A, C4_04250W_A, C4_04270W_A, C4_04280C_A, C4_04300C_A, C4_04330C_A, C4_04350W_A, C4_04360W_A, C4_04380C_A, C4_04390W_A, C4_04440W_A,
SAK1, C4_04490C_A, C4_04500C_A, C4_04510W_A, C4_04520W_A, OMA1, C4_04560C_A, C4_04600C_A, C4_04620C_A, C4_04650W_A, C4_04660C_A, C4_04670C_A, C4_04750W_A, C4_04760C_A, C4_04800W_A, C4_04810C_A, C4_04820C_A, C4_04860W_A, C4_04870C_A, C4_04920W_A, C4_04930C_A, C4_04950W_A, C4_04970C_A, C4_04980W_A, C4_04990C_A,
C4_05000W_A, HUB1, C4_05080C_A, C4_05160C_A, C4_05180C_A, C4_05200C_A, PIS1, C4_05220C_A, C4_05310W_A, C4_05340W_A, C4_05350W_A, C4_05360C_A, C4_05380C_A, C4_05390W_A, C4_05400C_A, C4_05440C_A, SEG1, C4_05620C_A, C4_05630W_A, C4_05640C_A, C4_05730W_A, C4_05740C_A, C4_05790W_A, C4_05800C_A, C4_05810W_A,
C4_05820W_A, C4_05850C_A, C4_05860W_A, C4_05890W_A, C4_05900C_A, C4_05980C_A, REV1, C4_06040W_A, C4_06140C_A, C4_06150C_A, C4_06160W_A, C4_06170C_A, C4_06200W_A, C4_06220C_A, C4_06230C_A, C4_06240W_A, C4_06290W_A, C4_06360C_A, C4_06370C_A, C4_06420W_A, C4_06430C_A, C4_06440C_A, C4_06450W_A, TCA17, C4_06470W_A,
CCJ1, C4_06650W_A, C4_06660W_A, C4_06670W_A, C4_06680C_A, C4_06690C_A, C4_06730C_A, C4_06740C_A, C4_06770W_A, C4_06790W_A, RVB1, C4_06810C_A, C4_06840W_A, C4_06850C_A, C4_06860C_A, SEM1, C4_06910W_A, C4_06940C_A, C4_06950W_A, MNN46, C4_07040W_A, C4_07080C_A, C4_07200C_A, C4_07210W_A, C4_07220C_A,
C4_07240W_A, C5_00080C_A, EIP1, C5_00390C_A, C5_00400C_A, C5_00530W_A, C5_00580W_A, C5_00800C_A, C5_00810C_A, C5_00840W_A, C5_00850C_A, C5_01000C_A, C5_01200W_A, C5_01230C_A, C5_01410C_A, C5_01440C_A, C5_01550C_A, C5_01880C_A, C5_01890W_A, C5_01900C_A, INP54, C5_01980C_A, C5_01990W_A, C5_02110W_A, C5_02220C_A,
OPY1, C5_02390C_A, C5_02400W_A, C5_02500C_A, C5_02520W_A, C5_02580W_A, C5_02640W_A, C5_02680W_A, C5_02690W_A, C5_02780W_A, C5_02800C_A, C5_02830W_A, SPT8, C5_02980C_A, C5_03100C_A, C5_03110C_A, C5_03370C_A, LSM7, C5_03510C_A, C5_03560W_A, C5_03570W_A, C5_03780C_A, C5_03810C_A, C5_03830C_A, C5_03840W_A,
C5_03870C_A, C5_03930C_A, C5_03940C_A, C5_03950W_A, C5_03960W_A, C5_04150C_A, C5_04320C_A, C5_04330W_A, C5_04360C_A, C5_04380C_A, C5_04390C_A, C5_04410C_A, C5_04470C_A, C5_04480C_A, C5_04540C_A, C5_04550W_A, CSU57, SPT4, C5_04860C_A, C5_04870W_A, C5_04890C_A, C5_05020C_A, C5_05130C_A, C5_05210W_A, C5_05360C_A,
C6_00180C_A, NUO3, C6_00210W_A, C6_00290W_A, C6_00310W_A, C6_00400C_A, C6_00500C_A, C6_00540W_A, C6_00700C_A, C6_00800C_A, GPX31, AIP5, C6_00930C_A, C6_00940C_A, C6_01220C_A, C6_01300W_A, C6_01450C_A, C6_01460C_A, C6_01470W_A, C6_01520W_A, C6_01550C_A, C6_01560W_A, C6_01620W_A, C6_01750C_A, C6_01880W_A,
C6_02020C_A, C6_02030C_A, SLM2, C6_02090C_A, C6_02190C_A, C6_02200C_A, C6_02210W_A, C6_02310W_A, C6_02330W_A, C6_02420W_A, C6_02430W_A, C6_02490C_A, C6_02530C_A, C6_02550W_A, C6_02560W_A, C6_02580W_A, C6_02640C_A, C6_02680W_A, C6_02720C_A, C6_02740W_A, C6_02800W_A, C6_02940C_A, C6_02970C_A, C6_02980C_A, C6_03050C_A,
C6_03130W_A, C6_03180C_A, C6_03260W_A, C6_03290W_A, C6_03300C_A, C6_03320W_A, C6_03330C_A, C6_03370W_A, C6_03470W_A, C6_03520C_A, C6_03600C_A, C6_03740W_A, C6_03880W_A, C6_03950C_A, C6_03960W_A, C6_03990C_A, C6_04100W_A, C6_04110W_A, C6_04280W_A, C6_04420W_A, C6_04480C_A, C7_00070C_A, C7_00120W_A, C7_00140C_A, C7_00150W_A,
C7_00240W_A, C7_00250C_A, C7_00350C_A, C7_00420C_A, C7_00450C_A, CTR9, INP52, C7_00680W_A, C7_00760C_A, GDA100, C7_00910C_A, KEX1, C7_01100C_A, C7_01160C_A, C7_01170C_A, C7_01190W_A, C7_01230C_A, C7_01260W_A, C7_01380W_A, C7_01390W_A, C7_01430C_A, SPC72, C7_01480W_A, C7_01490W_A, C7_01570C_A,
C7_01650W_A, C7_01690W_A, C7_01700W_A, C7_01710W_A, C7_01740C_A, NSL1, C7_01930C_A, C7_01940C_A, C7_01960W_A, C7_02010C_A, C7_02080W_A, C7_02170C_A, C7_02260W_A, C7_02310C_A, C7_02360W_A, C7_02370W_A, C7_02450W_A, C7_02470C_A, LSM4, C7_02540W_A, C7_02630W_A, C7_02780W_A, C7_03140W_A, C7_03160W_A, C7_03230C_A,
C7_03240W_A, C7_03260C_A, C7_03310W_A, C7_03350C_A, C7_03370C_A, C7_03380W_A, C7_03410C_A, C7_03620C_A, C7_03730C_A, C7_03780C_A, C7_03800W_A, C7_03830C_A, C7_03840W_A, C7_03980W_A, C7_04000W_A, C7_04120W_A, C7_04170W_A, C7_04210C_A, C7_04280C_A, CAC2, CAN1, CAN2, CAP1, CAP4, CAR1,
CAR2, CAS5, CAT2, CBF1, CBR1, CCC2, CCE1, CCN1, CCP1, CCT6, CDA2, CDC10, CDC11, CDC14, CDC21, CDC24, CDC28, CDC34, CDC45, CDC50, CDC55, CDC68, CDC7, CDG1, CDL1,
CDR11, CDR3, CDS1, CEK1, CEK2, CFL1, CGR1, CGT1, CHA1, CHC1, CHO1, CHS1, CHS2, CHS5, CHS7, CHS8, CHT1, CHT3, CHT4, CIRT4B, CKA1, CLB2, CLB4, CLC1, CMD1,
CMK1, CMK2, CNH1, COF1, COG4, COI1, COX11, COX13, COX4, COX7, COX8, CPA1, CPA2, CPH2, CPR3, CPR6, CRC1, CRD2, CRG1, CRH11, CRN1, CRZ1, CRZ2, CR_00090C_A, CR_00130C_A,
CR_00270C_A, CR_00280C_A, CR_00290W_A, CR_00350W_A, CR_00380W_A, CR_00600C_A, CR_00690C_A, CR_00710C_A, CR_00880W_A, CR_00890C_A, CR_00910W_A, CR_00990W_A, PRP40, TAF10, CR_01180W_A, CR_01220W_A, CR_01260W_A, CR_01350C_A, NNF1, CR_01420W_A, GPI15, CR_01440C_A, CR_01490C_A, CR_01720W_A, CR_02060W_A,
CR_02120C_A, FRK1, CR_02300C_A, CR_02380C_A, CR_02390W_A, CR_02500W_A, CR_02510W_A, CR_02670C_A, CR_02680W_A, CR_02690W_A, CR_02800C_A, CR_02880W_A, CR_02940C_A, CR_03000C_A, CR_03020C_A, DOM34, CR_03130W_A, CR_03180W_A, CR_03190C_A, CR_03250C_A, CR_03260W_A, CR_03330W_A, CR_03460W_A, CR_03470W_A, CR_03520C_A,
CR_03560W_A, CR_03580C_A, CR_03600C_A, CR_03740C_A, TAF12L, CR_04020C_A, RON1, CR_04280C_A, CR_04330W_A, CR_04350C_A, CR_04390C_A, CR_04450C_A, CR_04460C_A, CR_04560C_A, CR_04610C_A, CR_04650W_A, CR_04730W_A, CR_04760C_A, CR_04770C_A, CR_04820W_A, CR_05130C_A, CR_05150W_A, CR_05310W_A, CR_05360C_A, CR_05370W_A,
CR_05440W_A, CR_05450C_A, CR_05460W_A, CR_05480W_A, CR_05680C_A, CR_05700C_A, MDM36, CR_05750W_A, CR_05800C_A, CR_05840W_A, CR_05860W_A, CR_05910W_A, CR_05960W_A, CR_06020W_A, CR_06040W_A, CR_06060W_A, CR_06070W_A, CR_06140W_A, CR_06170W_A, CR_06290C_A, CR_06380C_A, CR_06520C_A, CR_06550C_A, YBH3, CR_06770C_A,
CR_06850C_A, CR_06930W_A, CR_07140C_A, CR_07160C_A, CR_07230W_A, CR_07250C_A, CR_07340C_A, CR_07370W_A, CR_07480W_A, CR_07540C_A, CR_07570W_A, CR_07700W_A, CR_07830C_A, CR_07840C_A, CR_07850W_A, CR_08050C_A, CR_08290W_A, CR_08310C_A, CR_08350W_A, CR_08470W_A, CR_08480C_A, CR_08650C_A, CR_08670C_A, CR_08830W_A, CR_08920W_A,
CR_08930C_A, SLP3, CR_09040W_A, CR_09190C_A, UBC7, CR_09410W_A, CR_09440C_A, CR_09460C_A, CR_09490W_A, STU2, CR_09530C_A, CR_09590W_A, CR_09610C_A, CR_09670C_A, CR_09750C_A, GNP2, CR_09930W_A, CR_09940W_A, CR_10020C_A, CR_10040W_A, CR_10060W_A, CR_10200W_A, CR_10230W_A, CR_10390W_A, CR_10400W_A,
VPS3, CSM1, CSA1, CSH1, CSH3, CSO99, CSP2, CSP37, CST20, CTA1, CTA2, CTA24, CTA26, CTA6, CTA7, CTF1, CTM1, CTN3, CTP1, CUE5, CUP1, CUP5, CUP9, CWH41, CWH8,
CWT1, CYB5, CYP1, CYS3, CYT2, CZF1, DAD2, DAG7, DAL5, DAL81, DAL9, DAO2, DAP1, DAP2, DBF2, DCC1, DCG1, DCR1, DCW1, DDR48, DEF1, DFG10, DFG5, DFI1, DLD1,
DLD2, DOG1, DOS2, DOT1, DOT5, DOT6, DPB4, DPM2, DPM3, DPP3, DQD1, DSE1, DSL1, DUN1, DUO1, EAF3, EBP7, ECI1, ECM17, ECM22, ECM331, ECM38, ECM42, ECM7, EDC3,
EFB1, EFG1, EIF4E, EMP24, EMP70, END3, ERG10, ERG251, ERG26, ERG28, ERG5, ERG7, ERG8, ERG9, ERV25, ERV29, ERV46, ESC4, EST3, EXM2, EXO1, FAA2, FAA2-1, FAA2-3, FAA21,
FBA1, FBP1, FCR1, FCY21, FEN12, FET34, FET99, FGR10, FGR2, FGR22, FGR29, FGR3, FGR34, FGR41, FGR44, FGR47, FGR51, FGR6-1, FGR6-10, FGR6-3, FGR6-4, FKH2, FLC1, FLC2, FLO8,
FMP45, FMT1, FOX2, FOX3, FRE10, FRE3, FRE9, FRP1, FRP2, FRP3, FRP6, FTH1, FTR1, FUM12, FUN31, FZO1, GAC2, GAL4, GAP2, GAP5, GAT1, GCN4, GCV1, GCV2, GCV3,
GCY1, GDB1, GDT1, GEA2, GIN4, GIS2, GIT1, GIT3, GLC3, GLE2, GLG2, GLK1, GLK4, GLN3, GLO2, GLO3, GLX3, GNP1, GOA1, GOR1, GPA2, GPH1, GPI19, GPM1, GPR1,
GRP2, GRX3, GST2, GST3, GSY1, GTT11, GTT12, GUK1, GUT2, GVP36, GYP1, GYP2, HAC1, HAL21, HAL22, HAP31, HAP41, HAP42, HAP5, HAT2, HBR2, HDA1, HEM13, HEM3, HET1,
HEX3, HFL2, HGH1, HGT17, HGT19, HGT3, HGT4, HGT5, HHF1, HHF22, HHO1, HHT1, HHT2, HHT21, HIS4, HIS5, HIS7, HMO1, HMS1, HNM1, HNT2, HOF1, HOM3, HOM6, HOS1,
HOS2, HOS3, HPD1, HRQ2, HRR25, HRT2, HSE1, HSK3, HSL1, HSP12, HSP70, HST2, HST3, HST7, HSX11, HTA1, HTA2, HTA3, HTB1, HXK1, HXK2, HXT5, HYU1, ICL1, IDI1,
IDP1, IFF11, IFF4, IFF5, IFG3, IFU5, IHD2, ILV3, ILV6, IMG2, INN1, INO1, INO2, INO4, INP51, INT1, IPK1, IPK2, IPP1, IRS4, IST1, JAB1, JEM1, JEN2, KAR2,
KAR3, KIN2, KIS1, KRE6, KRE9, KSR1, KTR2, KTR4, LAB5, LAC1, LAG1, LAP3, LAP4, LEA1, LEM3, LHS1, LIP8, LMO1, LTE1, LYP1, LYS1, LYS12, LYS4, LYS9, MAE1,
MAF1, MBP1, MCA1, MCD1, MCM1, MCR1, MCT1, MDH1, MDH1-1, MDH1-3, MDL1, MED11, MED20, MED21, MED3, MED4, MED7, MED8, MEP2, MET1, MET10, MET13, MET14, MET15, MET16,
MET2, MET28, MET3, MET4, MET6, MID1, MIF2, MIG1, MIS11, MIT1, MLC1, MLH1, MLP1, MNL1, MNN1, MNN10, MNN15, MNN21, MNN22, MNN24, MNN4, MNN9, MNR2, MNT2, MOB1,
MOH1, MP65, MPH1, MRF1, MRP17, MRP8, MRV1, MSB2, MSH2, MSN5, MSS11, MSS4, MTLALPHA2, MUC1, MUQ1, MVB12, MXR1, MYO5, NAG6, NAT4, NBN1, NBP2, NBP35, NCB2, NCP1,
NHP6A, NIF3, NIP1, NMD5, NMT1, NOT3, NPL6, NPT1, NRG1, NRM1, NUO2, NUP60, NUP84, OCA1, OCH1, OFD1, OPI1, OPI3, OPT5, OPT6, OPT7, OSH3, OSM1, OST1, OYE22,
OYE32, PAM18, PAN3, PBP2, PBS2, PCD1, PCL1, PCL2, PCL5, PCT1, PDA1, PDB1, PDC11, PDC12, PDE1, PDK2, PDX3, PEP12, PEP3, PEP7, PEX11, PEX12, PEX14, PEX17, PEX19,
PEX2, PEX22, PEX5, PFK2, PGA1, PGA10, PGA13, PGA23, PGA33, PGA38, PGA39, PGA43, PGA44, PGA48, PGA49, PGA52, PGA53, PGA54, PGA56, PGA57, PGA59, PGA6, PGA62, PGK1, PGM2,
PHHB, PHO112, PHO113, PHO114, PHO4, PHO86, PHO88, PHR2, PHR3, PIN3, PIN4, PKH3, PLB3, PLB4.5, PLC2, PMC1, PMI1, PMS1, PMT1, PMT2, PMT4, PMT6, PNG2, PNP1, POL30,
POP2, POT1, POX1-3, PPE1, PPG1, PPH21, PPS1, PPZ1, PRB1, PRC2, PRI2, PRO2, PRO3, PRX1, PSA2, PSD2, PSF3, PST2, PST3, PTC4, PTC6, PTC7, PTC8, PTP2, PTR22,
PUF3, PUP2, PUP3, PUT1, PUT2, PXA1, PXP2, PYC2, QCR8, QCR9, QDR1, QDR3, RAD2, RAD51, RAD52, RAD53, RAD59, RAD6, RAD7, RAM1, RAV2, RBP1, RBR1, RBR3, RBT7,
RFC3, RCH1, RCN1, RCT1, RDI1, REP1, RER2, RET2, RFA1, RFA2, RFC2, RFC4, RFC5, RFX1, RFX2, RGA2, RGT1, RHB1, RHD2, RHO1, RHO3, RIB1, RIB5, RIM11, RIM15,
RIM8, RLM1, RNH1, RNH35, RNR21, RNR22, RNY11, ROD1, ROM2, ROT1, RPB4, RPB8, RPC53, RPD31, RPF1, RPL12, RPL20B, RPL21A, RPL24A, RPL40B, RPN5, RPN6, RPS18, RPS6A, RPS9B,
RPT5, RRD1, RRP42, RSN1, RSR1, RTA2, RTA3, RTA4, RTF1, RTS1, RUB1, RVS167, RXT3, SAC6, SAC7, SAL6, SAP1, SAP10, SAP3, SAP9, SAR1, SBA1, SCH9, SCL1, SCP1,
SCR1, SCS7, SCT2, SCW11, SDC1, SDH12, SDH2, SDS22, SEC1, SEC10, SEC13, SEC15, SEC20, SEC22, SEC23, SEC26, SEC27, SEC3, SEC4, SEC61, SEC65, SEC72, SEC8, SEC9, SEF1,
SEO1, SER1, SFC1, SFT1, SGE1, SGO1, SGT1, SHE9, SHP1, SIP5, SIR2, SIS1, SIW14, SKN2, SLA1, SLA2, SLD1, SLD5, SMC5, SMF3, SMI1B, SMX4, SNF1, SNF2, SNF4,
SNF5, SNP3, SNZ1, SOD1, SOH1, SOL1, SOL3, SPC2, SPC34, SPO75, SPS20, SPT23, SRB8, SRD1, SRR1, SRV2, SSO2, SSP96, SSR1, SSU1, SSU72, STB3, STE24, STF2, STP1,
STP4, STT3, STV1, SUB2, SUC1, SUL2, SUN41, SUR2, SUT1, SWD1, SWE1, SWI1, SYN8, SYS3, TAC1, TAF14, TAF19, TAF4, TAF60, TES1, TES15, TFB3, TFG1, TFS1, THI4,
THR1, THR4, TIM10, TIM12, TIM13, TIP1, TIP41, TLO1, TLO10, TLO11, TLO5, TLO7, TLO9, TOA2, TOK1, TOP2, TOS1, TPD3, TPK2, TPO3, TPS1, TPT1, TRP4, TRP5, TRR1,
TRS33, TRX1, TRY6, TSC11, TSC2, TUB4, TYE7, TYR1, TYS1, UAP1, UBC4, UBI3, UBI4, UBR1, UCF1, UEC1, UFE1, UGA6, UGP1, UME1, USO1, USO5, UTR2, VAC7, VAC8,
VAM3, VMA10, VMA11, VMA13, VMA2, VMA4, VMA5, VMA7, VMA8, VPH1, VPS1, VPS11, VPS20, VPS24, VPS51, VPS70, VPS8, VRP1, VTC4, VTI1, WH11, WHI3, WOR1, WOR4, WSC1,
WSC2, XKS1, XOG1, XYL2, YAK1, YBL053, YCK2, YCP4, YDC1, YEA4, YFH1, YHB1, YKE2, YME1, YOR1, YOX1, YPT31, YPT72, YSA1, YTH1, YVC1, ZCF11, ZCF15, ZCF19, ZCF21,
ZCF26, ZCF27, ZCF29, ZCF31, ZCF39, ZCF6, ZDS1, ZSF1, ZUO1, tD(GUC)2

RNA-seq analysis - WT vs TF Deletion (indirect evidence; PMID 33168610). Strain SN250. Condition: Overnight cultures were 1:50 diluted into YPD medium. After incubation at 30°C for 4 h, cells were treated with 125 ng/ml of ddH2O for 2 h, harvested, and stored at −80°C. Transcription factor gene deletion. Genes negatively regulated (2205):
AAH1, AAP1, ABC1, ABP140, ACH1, ACO1, ACP1, ACS2, ACT1, ADA2, ADE4, ADH2, ADH4, AFG1, AGT1, AGE1, AGE3, AGM1, ALD5, ALD6, ALG9, ALK6, ALK8, ALP1, ALR1,
AMO2, ANT1, AOX1, AOX2, APC1, APN2, APR1, ARC1, ARC35, ARD, ARG11, ARG5,6, ARG81, ARL3, ARO7, ARX1, ASM3, ASR1, ATC1, ATO1, ATO2, ATO5, ATP1, ATP19, ATP20,
ATP3, ATP7, AUT7, AVT4, BCR1, BEM2, BET2, BET4, BLM3, BMH1, BMS1, BMT3, BMT9, BNI1, BNI4, BPH1, BRF1, BTA1, BTS1, BUB2, BUD16, BUD21, BUD22, BUD23, BUD31,
BUD5, BUD6, BUL4, C1_00090W_A, C1_00100C_A, C1_00160C_A, C1_00200C_A, C1_00310W_A, C1_00320W_A, C1_00330C_A, C1_00370W_A, NAA25, C1_00410C_A, ATG18, C1_00450C_A, C1_00460W_A, C1_00470C_A, C1_00510W_A, C1_00520W_A, C1_00540C_A, C1_00570C_A, C1_00630W_A, C1_00660C_A, C1_00700W_A, C1_00760W_A,
C1_00790W_A, C1_00820W_A, C1_00830W_A, C1_00860W_A, C1_00880W_A, GEM1, TRI1, C1_00920W_A, C1_00970W_A, C1_00980W_A, ORC6, C1_01010W_A, C1_01040W_A, TSC13, C1_01080W_A, C1_01090C_A, C1_01150C_A, C1_01160C_A, C1_01180C_A, C1_01210W_A, C1_01220C_A, C1_01250W_A, C1_01300W_A, C1_01400C_A, C1_01460W_A,
C1_01470W_A, C1_01510W_A, C1_01530C_A, C1_01540W_A, C1_01580W_A, C1_01590C_A, C1_01610C_A, C1_01620C_A, C1_01630W_A, C1_01680C_A, C1_01720C_A, C1_01820C_A, C1_01840C_A, C1_01850C_A, C1_01860W_A, C1_01900C_A, C1_01910W_A, C1_01940C_A, C1_01950C_A, C1_02000W_A, C1_02020W_A, C1_02030C_A, C1_02040C_A, C1_02090C_A, C1_02100W_A,
C1_02160W_A, ATG5, C1_02220C_A, C1_02240W_A, C1_02270C_A, C1_02290C_A, C1_02300W_A, C1_02310C_A, C1_02330C_A, C1_02370C_A, C1_02380C_A, C1_02390W_A, C1_02410C_A, C1_02430C_A, C1_02440C_A, C1_02450C_A, C1_02470W_A, C1_02490C_A, C1_02500W_A, C1_02510W_A, C1_02650W_A, MNN43, PMP5, C1_02720W_A, C1_02730W_A,
C1_02740C_A, C1_02760W_A, C1_02770W_A, C1_02780W_A, C1_02830W_A, C1_02850W_A, C1_02890C_A, C1_02900C_A, ATG17, C1_02940C_A, C1_02950W_A, C1_02960C_A, C1_03040W_A, C1_03050W_A, TCB3, C1_03140W_A, C1_03150C_A, C1_03170C_A, C1_03180W_A, C1_03240W_A, C1_03260W_A, C1_03270W_A, C1_03280W_A, C1_03330C_A, C1_03370W_A,
C1_03410W_A, C1_03440C_A, C1_03460C_A, C1_03470C_A, C1_03540C_A, C1_03600W_A, C1_03630W_A, C1_03660W_A, C1_03790C_A, C1_03830C_A, C1_03840W_A, CIS308, C1_03910C_A, C1_03920C_A, NUE2, C1_03940W_A, C1_03950C_A, C1_03990W_A, IFD1, C1_04030W_A, C1_04040C_A, C1_04090C_A, C1_04110W_A, C1_04120C_A, C1_04150C_A,
C1_04160C_A, BST1, RPN13, C1_04270C_A, C1_04340C_A, C1_04350C_A, C1_04360C_A, C1_04370C_A, C1_04430C_A, C1_04440W_A, C1_04460C_A, C1_04470C_A, C1_04490W_A, C1_04510W_A, C1_04530C_A, C1_04580C_A, C1_04600C_A, C1_04620W_A, NEO1, C1_04640W_A, REC8, C1_04710C_A, C1_04720W_A, C1_04780C_A, C1_04790W_A,
C1_04800C_A, C1_04820C_A, C1_04840C_A, C1_04850C_A, C1_04860W_A, C1_04930C_A, C1_04940C_A, C1_04970W_A, C1_04990C_A, C1_05010C_A, C1_05100W_A, C1_05150C_A, C1_05180C_A, C1_05190C_A, C1_05210C_A, C1_05220C_A, C1_05230W_A, C1_05250W_A, C1_05270C_A, C1_05280W_A, C1_05320C_A, C1_05330C_A, C1_05360C_A, C1_05370C_A, C1_05380C_A,
C1_05390C_A, C1_05400C_A, C1_05420W_A, C1_05440C_A, C1_05450W_A, C1_05480C_A, C1_05490C_A, C1_05520W_A, C1_05610W_A, C1_05630C_A, C1_05650W_A, C1_05660C_A, C1_05740C_A, C1_05750C_A, RSC9, C1_05790W_A, C1_05800C_A, C1_05890W_A, C1_05920W_A, C1_05970W_A, C1_05980W_A, C1_06000W_A, C1_06030C_A, QCR10, C1_06070W_A,
SKY1, C1_06150W_A, C1_06200W_A, C1_06220C_A, C1_06250W_A, C1_06270W_A, C1_06300W_A, C1_06310W_A, C1_06320W_A, C1_06340W_A, C1_06350W_A, C1_06360W_A, C1_06380C_A, C1_06390W_A, C1_06400C_A, C1_06410W_A, C1_06420C_A, C1_06440C_A, C1_06470W_A, C1_06480C_A, C1_06490C_A, C1_06500W_A, C1_06510C_A, C1_06530C_A, C1_06540C_A,
C1_06590C_A, C1_06630W_A, C1_06640C_A, C1_06670W_A, C1_06700W_A, KIN28, C1_06720C_A, C1_06750W_A, C1_06760C_A, C1_06770W_A, C1_06800W_A, C1_06820W_A, C1_06830W_A, C1_06840C_A, C1_06890C_A, C1_06910C_A, C1_06920C_A, C1_06970C_A, C1_06980C_A, C1_07010W_A, C1_07040C_A, C1_07050C_A, C1_07060C_A, C1_07090C_A, C1_07130C_A,
C1_07150W_A, C1_07210C_A, C1_07220W_A, C1_07260C_A, C1_07280C_A, C1_07320W_A, C1_07360W_A, C1_07390W_A, C1_07400C_A, C1_07440W_A, C1_07470C_A, C1_07480C_A, C1_07490C_A, C1_07510W_A, C1_07560W_A, C1_07570C_A, C1_07590C_A, C1_07610C_A, C1_07630W_A, C1_07640C_A, C1_07650W_A, C1_07660W_A, C1_07690C_A, C1_07780W_A, C1_07790C_A,
ECO1, C1_07850C_A, C1_07860W_A, C1_07920W_A, C1_07940W_A, C1_07950C_A, C1_07960W_A, C1_07990C_A, NUO4, C1_08080C_A, C1_08110W_A, C1_08140W_A, C1_08150C_A, OSH2, C1_08390C_A, C1_08440C_A, C1_08520C_A, C1_08530W_A, C1_08630W_A, PRP11, C1_08680C_A, C1_08690W_A, C1_08700W_A, C1_08710W_A, C1_08730W_A,
C1_08760W_A, C1_08770W_A, C1_08820C_A, C1_08830C_A, C1_08840W_A, C1_08860C_A, C1_08890C_A, C1_08900W_A, PPR13, C1_08920W_A, C1_08930C_A, C1_08960W_A, C1_08970W_A, C1_09000W_A, C1_09020W_A, C1_09040C_A, C1_09070W_A, C1_09110W_A, C1_09220W_A, C1_09280W_A, C1_09310C_A, C1_09320C_A, C1_09330W_A, C1_09340C_A, C1_09350W_A,
EFR3, C1_09390W_A, C1_09430W_A, C1_09440W_A, C1_09470C_A, C1_09500W_A, C1_09520C_A, C1_09540W_A, C1_09550W_A, C1_09560C_A, C1_09570W_A, C1_09620C_A, RFA3, C1_09700W_A, C1_09710C_A, C1_09750W_A, C1_09770W_A, C1_09790C_A, C1_09810W_A, C1_09820C_A, C1_09840C_A, CUB1, C1_09910C_A, C1_09930W_A, C1_09940W_A,
C1_09950C_A, C1_09980C_A, HNV1, C1_10060C_A, C1_10080W_A, C1_10120C_A, C1_10130W_A, C1_10140C_A, C1_10190W_A, C1_10200C_A, C1_10250C_A, C1_10280C_A, C1_10330C_A, C1_10340W_A, C1_10350C_A, C1_10420C_A, C1_10440W_A, C1_10470W_A, C1_10510W_A, C1_10520W_A, C1_10540C_A, C1_10560C_A, C1_10570C_A, C1_10580C_A, C1_10590W_A,
C1_10620W_A, C1_10630C_A, TCB1, C1_10690W_A, C1_10710C_A, C1_10730W_A, C1_10750C_A, C1_10850W_A, C1_10880W_A, C1_10890C_A, C1_10910C_A, C1_10920W_A, C1_10950C_A, C1_10960W_A, C1_10970W_A, C1_10980W_A, C1_11000C_A, C1_11020W_A, C1_11050W_A, C1_11080W_A, C1_11090C_A, C1_11100W_A, C1_11110C_A, C1_11120C_A, C1_11140W_A,
C1_11150W_A, C1_11160C_A, C1_11200W_A, C1_11250W_A, C1_11260C_A, C1_11280W_A, C1_11290W_A, C1_11300C_A, C1_11370C_A, C1_11390W_A, C1_11410C_A, C1_11430W_A, C1_11510C_A, C1_11530C_A, C1_11560C_A, C1_11600W_A, C1_11610C_A, C1_11620W_A, YSF3, C1_11730W_A, C1_11740W_A, C1_11760C_A, C1_11770C_A, C1_11780W_A, C1_11790W_A,
C1_11800C_A, C1_11860W_A, C1_11880W_A, C1_11890W_A, C1_11900C_A, C1_11910W_A, C1_11920W_A, C1_11940C_A, C1_11950W_A, C1_11960C_A, C1_11970C_A, C1_12000C_A, C1_12060C_A, C1_12070C_A, C1_12110C_A, POM1, C1_12170C_A, C1_12180C_A, C1_12250C_A, C1_12280C_A, C1_12350W_A, C1_12370W_A, C1_12400C_A, C1_12430W_A, C1_12440W_A,
C1_12470W_A, C1_12480W_A, C1_12530C_A, C1_12540W_A, C1_12570C_A, C1_12580W_A, C1_12610W_A, C1_12630C_A, C1_12640W_A, MMS2, C1_12660W_A, C1_12670C_A, C1_12680W_A, C1_12690C_A, C1_12700W_A, C1_12710C_A, C1_12750C_A, C1_12760W_A, C1_12800W_A, RIB7, C1_12820C_A, C1_12830C_A, C1_12840W_A, C1_12880C_A, C1_12910W_A,
C1_12920C_A, C1_12930C_A, C1_12940C_A, C1_12950W_A, C1_12980W_A, C1_12990W_A, C1_13000W_A, C1_13010W_A, C1_13030C_A, C1_13040C_A, C1_13060C_A, C1_13100W_A, C1_13130C_A, C1_13250W_A, C1_13280C_A, C1_13290W_A, C1_13330C_A, C1_13370W_A, C1_13380W_A, C1_13390W_A, C1_13430C_A, C1_13490C_A, C1_13560W_A, C1_13590W_A, C1_13650C_A,
C1_13690C_A, C1_13720W_A, C1_13750C_A, C1_13790C_A, C1_13810W_A, C1_13820C_A, ZMS1, ATG12, C1_14020W_A, C1_14030W_A, C1_14050C_A, C1_14060W_A, C1_14080W_A, C1_14090W_A, C1_14160W_A, C1_14170W_A, C1_14180W_A, RSC8, C1_14270W_A, C1_14310W_A, C1_14330W_A, AEP3, LSM5, C1_14430C_A, C1_14450C_A,
RPN11, C1_14500C_A, C1_14580C_A, HMA1, C2_00180C_A, C2_00400C_A, C2_00410C_A, C2_00620C_A, C2_00690W_A, C2_00750W_A, C2_00790C_A, C2_00820W_A, C2_00860C_A, C2_00880W_A, C2_00890W_A, C2_01050W_A, C2_01060C_A, C2_01070W_A, C2_01160W_A, C2_01240C_A, NRI1, C2_01440C_A, C2_01450C_A, C2_01510C_A, C2_01630W_A,
C2_01760C_A, C2_01820C_A, C2_02080W_A, C2_02120W_A, C2_02130C_A, C2_02150C_A, ZRC1, C2_02230C_A, C2_02290C_A, C2_02310W_A, C2_02540W_A, C2_02570W_A, C2_02630W_A, C2_02710C_A, C2_02720W_A, C2_02750C_A, C2_02820C_A, C2_03000C_A, C2_03020C_A, C2_03130W_A, C2_03150C_A, C2_03360W_A, C2_03420C_A, C2_03450W_A, C2_03630W_A,
MNN42, C2_03700W_A, MNN41, C2_03830W_A, SMX2, C2_04080W_A, C2_04090W_A, C2_04110W_A, C2_04120C_A, TIF33, C2_04380C_A, C2_04430W_A, C2_04440W_A, C2_04520C_A, C2_04570W_A, C2_04700C_A, C2_04820W_A, C2_04830W_A, C2_04960C_A, C2_05040C_A, C2_05050C_A, C2_05080C_A, C2_05160C_A, C2_05270W_A, C2_05400W_A,
C2_05420C_A, C2_05480C_A, C2_05490W_A, C2_05510C_A, C2_05520W_A, SNP1, C2_05570C_A, C2_05600W_A, C2_05670C_A, C2_05750W_A, C2_05810W_A, C2_05820W_A, C2_05830C_A, C2_05840W_A, C2_05860C_A, C2_05910W_A, C2_05960C_A, C2_05980C_A, C2_05990C_A, C2_06080C_A, C2_06090W_A, C2_06120C_A, C2_06160W_A, C2_06200C_A, C2_06260W_A,
C2_06410W_A, C2_06430C_A, C2_06480W_A, C2_06520C_A, C2_06530W_A, C2_06610C_A, C2_06630C_A, C2_06650C_A, C2_06660W_A, C2_06800C_A, C2_06850W_A, C2_06890C_A, C2_06920C_A, C2_06930C_A, C2_06950C_A, C2_06990W_A, C2_07000W_A, C2_07040W_A, C2_07240C_A, C2_07280W_A, C2_07360W_A, C2_07410W_A, C2_07430C_A, C2_07790C_A, C2_07800W_A,
C2_07920W_A, C2_08090W_A, C2_08180C_A, C2_08330W_A, C2_08340C_A, C2_08510W_A, C2_08520C_A, C2_08530C_A, C2_08840W_A, C2_09160W_A, PPR11, C2_09500W_A, C2_09510C_A, C2_09550C_A, C2_09570C_A, C2_09660W_A, C2_09760W_A, C2_09810C_A, C2_09830C_A, C2_09850C_A, C2_09880C_A, C2_09910C_A, C2_09920W_A, PPR7, C2_10130W_A,
UBP8, ECS1, MET32, C2_10300C_A, C2_10320C_A, C2_10630W_A, C2_10730W_A, C2_10740C_A, C2_10800W_A, C2_10810W_A, C3_00210C_A, C3_00300W_A, C3_00390W_A, C3_00400C_A, C3_00500C_A, C3_00510W_A, C3_00640W_A, C3_00660W_A, C3_00890C_A, C3_00910W_A, C3_00950C_A, NDU1, C3_01060W_A, MNE1, C3_01120W_A,
C3_01130C_A, C3_01150C_A, C3_01310W_A, C3_01340W_A, C3_01430W_A, C3_01440C_A, C3_01520C_A, C3_01560W_A, SCM3, C3_01820W_A, C3_01900C_A, C3_02010C_A, C3_02020W_A, C3_02040C_A, C3_02060W_A, C3_02070C_A, C3_02180C_A, C3_02270W_A, C3_02330C_A, C3_02350W_A, C3_02570W_A, C3_02620C_A, C3_02660W_A, C3_02670W_A, C3_02710W_A,
C3_02840W_A, C3_02870C_A, C3_03130C_A, C3_03200C_A, C3_03310C_A, C3_03460C_A, C3_03470W_A, C3_03530W_A, C3_03570C_A, PHB12, C3_03690W_A, C3_03860W_A, C3_04100W_A, C3_04120C_A, C3_04150W_A, C3_04230W_A, C3_04350C_A, C3_04370C_A, SNU13, C3_04460W_A, C3_04510W_A, C3_04630W_A, C3_04650W_A, C3_04740C_A, C3_05010C_A,
C3_05020W_A, C3_05060W_A, C3_05080W_A, C3_05110W_A, C3_05140C_A, C3_05150W_A, C3_05160C_A, C3_05280C_A, C3_05320W_A, C3_05380W_A, C3_05450C_A, C3_05540C_A, C3_05640W_A, C3_05800W_A, C3_05840W_A, C3_05860C_A, C3_05940C_A, C3_05950W_A, C3_06150W_A, C3_06160C_A, C3_06260C_A, C3_06370C_A, C3_06390W_A, C3_06400C_A, C3_06420C_A,
C3_06530W_A, C3_06640W_A, C3_06730W_A, C3_06740W_A, C3_06760W_A, C3_06830C_A, IML3, C3_06940W_A, C3_07240W_A, C3_07390C_A, C3_07400W_A, C3_07420W_A, C3_07550C_A, C3_07570C_A, C3_07580W_A, C3_07590W_A, C3_07600W_A, C3_07650C_A, RAD4, C3_07690C_A, C3_07700W_A, C3_07760C_A, C3_07800C_A, C4_00290C_A, C4_00490W_A,
C4_00690C_A, C4_00860C_A, C4_01220C_A, C4_01230C_A, C4_01500W_A, C4_01580C_A, C4_01590C_A, C4_01600C_A, C4_01610C_A, C4_01860C_A, C4_02190C_A, C4_02200C_A, C4_02210W_A, C4_02260C_A, C4_02330C_A, C4_02340W_A, C4_02650C_A, C4_02660W_A, C4_02740W_A, C4_02820W_A, C4_03160C_A, C4_03490C_A, C4_03530W_A, C4_03710C_A, C4_03830W_A,
C4_03990C_A, C4_04010W_A, C4_04520W_A, C4_04810C_A, C4_05010W_A, C4_05230C_A, C4_05250W_A, C4_05260W_A, C4_05330C_A, C4_05400C_A, C4_05650W_A, C4_05870C_A, C4_06210C_A, SYF1, C4_07150W_A, C5_00030W_A, C5_00140C_A, C5_00250C_A, C5_00260W_A, C5_00280C_A, C5_00310C_A, C5_00530W_A, C5_00550C_A, C5_00600C_A, C5_00620W_A,
C5_00790C_A, C5_00920W_A, SET5, C5_01090C_A, C5_01110W_A, C5_01150C_A, C5_01160C_A, C5_01190W_A, C5_01200W_A, C5_01260W_A, C5_01310W_A, C5_01430C_A, C5_01470C_A, C5_01560C_A, C5_01610W_A, C5_01710C_A, C5_01730W_A, C5_02010C_A, C5_02020C_A, C5_02070C_A, C5_02130W_A, C5_02280C_A, C5_02330W_A, C5_02350C_A, C5_02410C_A,
BUD32, C5_02590C_A, C5_02620C_A, C5_02660C_A, C5_02740W_A, C5_02920W_A, SNU66, C5_03040W_A, C5_03210C_A, C5_03260C_A, C5_03430W_A, C5_03440W_A, C5_03470C_A, C5_03480C_A, C5_03490C_A, C5_03530C_A, C5_03630C_A, C5_03640W_A, C5_03650C_A, C5_03670C_A, C5_03690W_A, C5_03700C_A, C5_03710C_A, C5_03740W_A, C5_03770C_A,
C5_03810C_A, C5_03880C_A, C5_03920C_A, C5_04010C_A, C5_04030W_A, CWC25, C5_04120C_A, C5_04140W_A, C5_04320C_A, C5_04330W_A, C5_04340W_A, C5_04350C_A, C5_04530W_A, C5_04610W_A, C5_04690C_A, C5_04840C_A, C5_04850W_A, C5_04900C_A, C5_04910W_A, C5_04940W_A, C5_04980W_A, C5_04990W_A, C5_05060C_A, MSS2, C5_05150C_A,
C5_05340W_A, C5_05350W_A, C6_00520W_A, SME1, C6_00550W_A, C6_00680C_A, C6_00690W_A, C6_00730W_A, C6_00920W_A, C6_00930C_A, C6_01040C_A, C6_01080C_A, C6_01130W_A, C6_01330C_A, C6_01490C_A, GBU1, C6_01870C_A, C6_01890C_A, C6_01940W_A, C6_01950C_A, C6_01960W_A, C6_02090C_A, CMI1, C6_02150C_A, C6_02180W_A,
C6_02230W_A, C6_02250W_A, C6_02290C_A, C6_02350C_A, C6_02370C_A, C6_02380W_A, C6_02390W_A, C6_02400W_A, C6_02450W_A, C6_02480W_A, C6_02660C_A, C6_02880W_A, C6_02900C_A, C6_02960W_A, C6_02990W_A, C6_03070C_A, C6_03110C_A, C6_03210C_A, C6_03220W_A, C6_03240W_A, C6_03260W_A, C6_03310W_A, C6_03430C_A, C6_03440W_A, C6_03880W_A,
C6_03910C_A, C6_03990C_A, C6_04070C_A, C6_04140C_A, C6_04240W_A, C6_04260C_A, C6_04290W_A, C6_04320C_A, C6_04400W_A, C6_04410C_A, C6_04420W_A, C6_04530C_A, C7_00160C_A, C7_00190W_A, C7_00220W_A, C7_00330C_A, C7_00460W_A, C7_00490C_A, C7_00500W_A, C7_00600C_A, C7_00630C_A, C7_00780W_A, C7_00850W_A, C7_01010W_A, C7_01030C_A,
C7_01050W_A, C7_01100C_A, MDM12, C7_01190W_A, C7_01210C_A, C7_01350C_A, FMP28, QCE1, C7_01380W_A, C7_01390W_A, C7_01680C_A, C7_01880C_A, C7_01950W_A, C7_01990C_A, C7_02000C_A, C7_02100W_A, C7_02120C_A, C7_02160W_A, C7_02210W_A, C7_02260W_A, C7_02280W_A, C7_02340C_A, C7_02350C_A, C7_02460C_A, C7_02550C_A,
C7_02920W_A, C7_02930C_A, C7_03150W_A, C7_03210W_A, C7_03270W_A, C7_03310W_A, C7_03400C_A, C7_03470W_A, C7_03500W_A, C7_03550C_A, C7_03590C_A, C7_03820C_A, C7_03850W_A, C7_03860W_A, C7_03880C_A, C7_03890C_A, C7_03990C_A, C7_04060W_A, C7_04140C_A, C7_04150W_A, C7_04200C_A, SYF2, CAR1, CAS4, CAT1,
